Reaction: 1-(3,4-dimethoxyphenyl)-2-(2-methoxyphenoxy)propane-1,3-diol:hydrogen-peroxide oxidoreductase
KEGG reaction R11501

## Equation
1-(3,4-Dimethoxyphenyl)-2-(2-methoxyphenoxy)propane-1,3-diol + Hydrogen peroxide <=> Veratraldehyde + o-Methoxyphenol + Glycolaldehyde + H2O

## Compounds
H2O (C00001, H2O)
Hydrogen peroxide (C00027, H2O2)
Glycolaldehyde (C00266, C2H4O2)
o-Methoxyphenol (C01502, C7H8O2)
Veratraldehyde (C02201, C9H10O3)
1-(3,4-Dimethoxyphenyl)-2-(2-methoxyphenoxy)propane-1,3-diol (C21419, C18H22O6)

## Substrate-product pairs
Veratraldehyde / 1-(3,4-Dimethoxyphenyl)-2-(2-methoxyphenoxy)propane-1,3-diol (RC00596)
o-Methoxyphenol / 1-(3,4-Dimethoxyphenyl)-2-(2-methoxyphenoxy)propane-1,3-diol (RC03192)

## Enzymes
lignin peroxidase (EC 1.11.1.14)

## Cross-references
RHEA: 48007
